Controlling a variety of extracellular and intracellular processes via the phospholipid code
The phospholipid code: a key component of dying cell recognition, tumor progression and host–microbe interactions. A A Baxter, et al. Cell Death Differ. 2015 Dec;22(12):1893-1905. PMC4816099, F2

Controlling a variety of extracellular and intracellular processes via the phospholipid code. (a) During apoptosis, loss of phospholipid asymmetry due to inactivation of ATP11C flippase induces PS exposure. PS acts as an ‘eat me' signal and can be detected by receptors on neighboring phagocytes (directly) and serum opsonins (indirectly) to trigger engulfment. (b) Similarly, cells undergoing necrosis exposes additional phospholipids such as PI(4)P and PA, which can be recognized by serum opsonins such as histidine-rich glycoprotein and mannose-binding lectin to trigger phagocytic engulfment. (c) The caspase-independent programmed cell death pathway of necroptosis involves formation of the ‘necrosome' that activates MLKL, leading to its translocation to the plasma membrane. MLKL oligomerization upon contact with PIP2 (PI(4,5)P2) and PI(5)P then mediates membrane permeabilization. (d) In the tumor microenvironment, elevated cytosolic Ca2+ and ROS production can trigger a loss in phospholipid asymmetry and expose anionic phospholipids on tumor vascular endothelium. PS exposure and TF overexpression can then promote assembly of circulating coagulation factors such as FIXa and FVIIIa on the tumor cell membrane to initiate blood clotting, which can drive tumor progression through elevated growth factor signaling (left). Abberant regulation of PI3K can lead to elevated levels of the plasma membrane second messenger PIP3 (PI(3,4,5)P3), a process that could mediate recruitment and activation of Akt and subsequently mTOR to promote tumor proliferation and survival (right). (e) The Gram-negative bacteria, V. parahaemolyticus uses MAM7, an adhesion molecule that interacts with both PA and fibronectin on intestinal epithelial cells, to mediate host cell entry (left). The oomycetes P. sojae translocates an effector molecule, Avr1b into the host cell membrane to repress host defenses, via binding of its RXLR motif to outer membrane PI(3)P (right). (f) Viruses such as the ebola virus use ‘apoptotic mimicry' to enter target cells. Ebola virus exposes PS on its viral envelope that binds to the TIM-1 receptor on host cells to facilitate viral uptake. (g) In HIV-1 infected cells, the HIV-1 Gag protein is trafficked to the plasma membrane via its matrix (MA) domain where it interacts with PIP2 to initiate viral budding. (h) Enzymatic modification of host cell phospholipids by microbial virulence factors can aid infection. S. flexneri secretes IpgD into intestinal host cells that acts as phosphoinositol 4-phosphatase to deplete plasma membrane PIP2, leading to actin remodeling and membrane ruffling (left). SigD from S. typhimurium displays similar phosphatase activity to induce membrane ruffling and facilitate formation of Salmonella-containing vacuoles, thereby enabling bacterial replication (right). (i) The plant defensin NaD1 induces cytolysis of both fungal and mammalian tumor cells through binding to plasma membrane PIP2, with which it forms an oligomeric complex, leading to membrane permeabilization. TAM, Tyro-3, Axl, Mer; Gas6, growth arrest-specific 6; MGF-E8, milk fat globule-EGF factor 8; TIM-4, T cell/transmembrane, Ig, mucin-4; BAI-1, brain-specific angiogenesis inhibitor 1; HRG, histidine-rich glycoprotein; CRT, calreticulin; MBL, mannose-binding lectin; RhoA, ras homolog gene family, member A; ROCK, rho-associated protein kinase; LIMK, LIM motif-containing protein kinase; Co, cofilin; EBOV, Ebola virus; TIM-1, T cell immunoglobulin and mucin domain 1; Env, envelope glycoprotein

Candidate Homo sapiens genes, from OCR of the figure and alias matching: TAM, TRADD, RHOA
